Pathway figure: Ligand identity determines mechanosensitive notch signaling amplitude and transcriptional output in endothelial cells
Paper: Integrating Inflammatory, Hemodynamic, and Metabolic Cues: Context-Dependent and Mechanosensitive Regulation of Endothelial Notch Signaling in Cardiovascular Disease. Genesis Aaliyah Campbell, et al. Cells. 2026 Apr;15(7). PMC13072051, F1

Caption: Ligand identity determines mechanosensitive notch signaling amplitude and transcriptional output in endothelial cells. Canonical Notch signaling in endothelial cells is not a binary system but instead acts in both a ligand-dependent and context-sensitive manner. JAG1-biased Notch signaling (A) is associated with decreased mechanosensitive Piezo1-mediated Ca2+ generation, promoting moderate cleavage of the γ-secretase complex and lower-amplitude NICD production, leading to downstream context-dependent transcriptional programming. The JAG1-biased signaling profile observed supports environmentally responsive and controlled endothelial gene expression. Comparatively, DLL4-biased Notch signaling (B) is associated with increased mechanosensitive Piezo1-mediated Ca2+ output and further supports robust activation of the γ-secretase complex, high-amplitude NICD generation, and dominant transcriptional activation, in which stronger signaling states drive further amplified downstream gene expression programs. The lowercase ‘x’ denotes the site of TACE-mediated proteolytic cleavage in the Notch signaling pathway. Figure created with Biorender.com
